Proposed biosynthetic pathway of circumdatins
Biosynthesis
of Circumdatins Employs an Anthranilate
Tailoring Pathway for NRPS Substrate Supplies. Yura Sato, et al. Org Lett. 2025 Jun 23;27(26). PMC12235696, F3

Proposed biosynthetic pathway of circumdatins. Flavin-dependent monooxygenase (FMO), Methyltransferase (MT). No conversions were observed in AO-apbeE upon feeding with compounds 5 and 6. Dashed arrow: trace amount detected
